WHI P154
Homo sapiens, Comparative Toxicogenomics Database, MeSH C113888

Interactions in context:
- WHI P154 inhibits the reaction [2,2',4,6,6'-pentachlorobiphenyl results in increased phosphorylation of EGFR protein] (PMID 16778083)
- WHI P154 results in decreased phosphorylation of and results in decreased activity of JAK3 protein (PMID 16932349)
- WHI P154 inhibits the reaction [2,2',4,6,6'-pentachlorobiphenyl results in increased phosphorylation of MAPK1 protein] (PMID 16778083)
- WHI P154 inhibits the reaction [2,2',4,6,6'-pentachlorobiphenyl results in increased phosphorylation of MAPK3 protein] (PMID 16778083)
- WHI P154 inhibits the reaction [2,2',4,6,6'-pentachlorobiphenyl results in increased phosphorylation of MAPK8 protein] (PMID 16778083)
